MNXR192743: (3E)-3-enoyl-CoA:NADP+ 4-oxidoreductase

Reaction: NADP(+) (MNXM5) + a (3E)-enoyl-CoA (MNXM96402) = a (2E,4E)-dienoyl-CoA (MNXM729023) + NADPH (MNXM738702)
Not balanced or not checked.
Compounds:
- NADP(+) (MNXM5; chebi:58349), C21H25N7O17P3, charge -3, SMILES NC(=O)C1=CC=C[N+]([C@@H]2O[C@H](COP(=O)([O-])OP(=O)([O-])OC[C@H]3O[C@@H](N4C=NC5=C4N=CN=C5N)[C@H](OP(=O)([O-])[O-])[C@@H]3O)[C@@H](O)[C@H]2O)=C1
- a (3E)-enoyl-CoA (MNXM96402; chebi:58521), C25H35N7O17P3S*, charge -4, SMILES [*]/C=C/CC(=O)SCCNC(=O)CCNC(=O)[C@H](O)C(C)(C)COP(=O)([O-])OP(=O)([O-])OC[C@H]1O[C@@H](N2C=NC3=C2N=CN=C3N)[C@H](O)[C@@H]1OP(=O)([O-])[O-]
- a (2E,4E)-dienoyl-CoA (MNXM729023; chebi:85101), C26H35N7O17P3S*, charge -4, SMILES [*]/C=C/C=C/C(=O)SCCNC(=O)CCNC(=O)[C@H](O)C(C)(C)COP(=O)([O-])OP(=O)([O-])OC[C@H]1O[C@@H](N2C=NC3=C2N=CN=C3N)[C@H](O)[C@@H]1OP(=O)([O-])[O-]
- NADPH (MNXM738702; chebi:57783), C21H26N7O17P3, charge -4, SMILES NC(=O)C1=CN([C@@H]2O[C@H](COP(=O)([O-])OP(=O)([O-])OC[C@H]3O[C@@H](N4C=NC5=C4N=CN=C5N)[C@H](OP(=O)([O-])[O-])[C@@H]3O)[C@@H](O)[C@H]2O)C=CC1
EC numbers: 1.3.1.124 (2,4-dienoyl-CoA reductase [(3E)-enoyl-CoA-producing])

The same reaction in each source database:
- KEGG R12629 ((3E)-3-enoyl-CoA:NADP+ 4-oxidoreductase): (3E)-3-Enoyl-CoA + NADP+ <=> (2E,4E)-2,4-Dienoyl-CoA + NADPH + H+
